# ADP phosphohydrolase
KEGG reaction R00122

Equation
ADP + H2O <=> AMP + Orthophosphate

Compounds
* H2O (C00001, H2O)
* ADP (C00008, C10H15N5O10P2)
* Orthophosphate (C00009, H3PO4)
* AMP (C00020, C10H14N5O7P)

Substrate-product pairs
* ADP / AMP (RC00002)

Pathways
* Purine metabolism (map00230)
* Metabolic pathways (map01100)
* Biosynthesis of secondary metabolites (map01110)
* Nucleotide metabolism (map01232)

Enzymes
* apyrase (EC 3.6.1.5)

Orthologs
* apyrase (ENTPD1_3_8, CD39, K01510): human ENTPD8, ENTPD1, ENTPD3; Arabidopsis AT1G14230, AT1G14240, AT1G14250, AT2G02970
* apyrase (APY, K14641): Arabidopsis APY1, APY2
* Golgi apyrase (YND1, K14642): budding yeast YND1

Cross-references
* RHEA: 61439
